Text mining of the figure suggests these Homo sapiens genes: NDEL1, AURKA, TPX2, PRKCG

Caption: An aPKCζ–Aurora A–NDEL1 pathway is important for neurite outgrowth. (a) Aurora A localizes to the base of an extending neurite. (b) PKCζ phosphorylates Aurora A (AurA) on Thr 287, which facilitates Thr 288 autophosphorylation and activation. Activated Aurora A binds to TPX2. This, in turn, activates NDEL1 through Ser 251 phosphorylation, to promote neuritogenesis. Activation is depicted by a spiked outline. The lighter arrows indicate as yet unknown feedback mechanisms and the potential for this signalling pathway to affect later stages of neuronal differentiation.
Paper: Aurora A moonlights in neurite extension. Gloria Kuo Lefkowitz, et al. Nat Cell Biol. 2009 Sep;11(9):1053-1054. PMC4902652, Figure 1
Pathway figure: An aPKCζ–Aurora A–NDEL1 pathway is important for neurite outgrowth
